Caption: NF-κB signal transduction pathway. NF-κB heterodimer between p65 and p50/52 proteins is located in the cytosol complexed with the inhibitory protein IκBα. Through the intermediacy of integral membrane receptors, a variety of extracellular signals (like TNFα or growth factor BDNF) can activate the enzyme IκB kinase (IKK, consisting of Ikkα, β, and γ) via TAK1 or PI3K/Akt, respectively. IKK, in turn, phosphorylates the IκBα protein, which results in dissociation of IκBα from NF-κB and eventual degradation by the proteosome. The activated NF-κB is then translocated into the nucleus where it binds to specific sequences of DNA called response elements and initiates the gene transcription.
Paper: NF-κB Signaling in the Brain of Autistic Subjects. Mazhar Malik, et al. Mediators Inflamm. 2011;2011:785265. PMC3199189, Figure 6
Pathway figure: NFKB signal transduction pathway
